Organism: Homo sapiens

Ligands in cell-cell communication lists:
SLURP2 (Secreted Ly-6/uPAR domain-containing protein 2): listed by CellChatDB (via LIANA), CellChatDB v2, Cellinker (via LIANA), ConnectomeDB2025, LIANA consensus, NicheNet v2, OmniPath ligrecextra; SLURP signalling; secreted signaling; KEGG: hsa04080; PMID 27485575
SLURP1 (Secreted Ly-6/uPAR-related protein 1): listed by CellChatDB (via LIANA), CellChatDB v2, Cellinker (via LIANA), LIANA consensus, NicheNet v2, OmniPath ligrecextra; SLURP signalling; secreted signaling; KEGG: hsa04080; PMID 29192197
Acetylcholine: listed by MEBOCOST, MetaLinksDB; metabolite receptor; metabolite activation
Ach (made or released through CHAT+SLC18A3): listed by NeuronChatDB; Neurotransmitter

Receptor: CHRNB4
Protein name: Neuronal acetylcholine receptor subunit beta-4